A compound

Properties
* Formula: C15H21N3O2
* Exact mass: 275.1634
* Mol weight: 275.35

Reactions
* Tryptamine <=> this compound (R08481)

Pathways
* Indole alkaloid biosynthesis (map00901)
* Biosynthesis of alkaloids derived from shikimate pathway (map01063)

Classification
* Phytochemical compounds > Alkaloids > Alkaloids derived from tryptophan and anthranilic acid > Pyrroloindole alkaloids

The compound described above: Physostigmine
KEGG compound C06535
Also called: Eserine

Comment
* Same as: D00196

Cross-references
* CAS: 57-47-6
* PubChem: 8765
* ChEBI: 27953
* KNApSAcK: C00001757
* J-GLOBAL: J4.579I
